SynGO synapse annotation of Slit2
GO-CAM causal activity model. Organism: Rattus norvegicus.
Rationale: Figure 2. Robo2 is required for synapse formation in hippocampal CA1 pyramidal neurons. Figure S6A. Robo2 is required for synaptic development, rather than maintenance. Figure 3. Robo2 induces excitatory synapse formation in a Slit-dependent manner. Robo2 does not induce inhibitory synapse formation as evidenced by the absence of clustering the inhibitory presynaptic marker Vgat1 in immunohistochemistry "Robo1 and Robo2 expression in HEK293 cells leads to Vglut1 clustering around the cell perimeter. Slit-binding deficient receptors, Robo3 and Robo2[delta1,2], Robo2[L93P], are unable to induce Vglut1 clustering" However, after showing that Slit is required in the observed synapse development processes, there is no hard evidence that specifically Slit2 is involved and not for instance Slit1. Other assays do show that Slit2 is present at the (peri)synapse and interacts with Robo2, but similar pulldown assays or controls for other Slit proteins (Slit1/3) are absent so this annotation, while plausible, is based on inference for now. Note that Slit-Robo binding in context of growth cone repulsion is already well established (e.g. PMID:10197527).. Experimental description: "Affinity chromatography experiments were performed as previously described (Savas et al., 2014). Crude synaptosome extracts were prepared from ten P21-22 rat brains, homogenized ..." "Fc-Protein Purification for Mass-spectrometry Fc protein purification was performed as described previously (Savas et al., 2014). Slit2-Fc (N-(aa1-840) and C-terminal (aa841-1290) fragments) proteins were produced by transient transfection of HEK293T cells using PEI (Polysciences). Six hours after transfection, media was changed to OptiMEM (Invitrogen) and harvested 5 days later. Conditioned media was centrifuged, sterile-filtered and run over a fast-flow Protein-G agarose (Thermo-Fisher) column. After extensive washing with wash buffer (50 mM HEPES pH 7.4, 300 mM NaCl and protease inhibitors), the column was eluted with Pierce elution buffer. Eluted fractions containing proteins were pooled and dialyzed with PBS using a Slide-A-Lyzer (Pierce) and concentrated using Amicon Ultra centrifugal units (Millipore). The integrity and purity of the purified ecto-Fc proteins was confirmed with SDS-PAGE and Coomassie staining, and concentration was determined using a Bradford protein assay."

Annotated activities:
1. activity of Slit2 [author statement without traceable support, cell-based assay, confocal microscopy, immunodetection assay, knockout, patch-clamp recording: PMID 34686348]
   part of: synapse maturation [PMID 34686348]

Gene products: Slit2